# COMPANION_CELL

Organism: Arabidopsis thaliana
Source: PlantGSEA

PO:0000071 companion cell

Genes (13):
- APL2 (ADPGLC-PPase large subunit)
- ADG1 (ADP glucose pyrophosphorylase 1)
- GDH1 (glutamate dehydrogenase 1)
- APL3 (Glucose-1-phosphate adenylyltransferase family protein)
- FT (PEBP (phosphatidylethanolamine-binding protein) family protein)
- APL1 (ADP glucose pyrophosphorylase large subunit 1)
- HA3 (H[+]-ATPase 3)
- NAKR1 (Heavy metal transport/detoxification superfamily protein)
- NRT1.9 (Major facilitator superfamily protein)
- FTIP1 (C2 calcium/lipid-binding plant phosphoribosyltransferase family protein)
- GDH2 (glutamate dehydrogenase 2)
- APS2 (Pseudouridine synthase/archaeosine transglycosylase-like family protein)
- AT2G28810 (Dof-type zinc finger DNA-binding family protein)

Authors: TAIR workers
Collection: PO
